L-proline biosynthesis in Desulfovibrio desulfuricans (strain ATCC 27774 / DSM 6949 / MB)

Class: Amino-acid biosynthesis

Sub-pathway: L-glutamate 5-semialdehyde from L-glutamate
Step 2 of 2: Gamma-glutamyl phosphate reductase, gene proA (Ddes_0441), UniProt B8J495, EC 1.2.1.41
  L-glutamate 5-semialdehyde + phosphate + NADP(+) = L-glutamyl 5-phosphate + NADPH + H(+) [RHEA:19541]
  Location: Cytoplasm
  Evidence for the pathway: by sequence model
